trichothecene biosynthetic gene cluster (FunBGCs FBGC00102)

Organism: Fusarium aff. graminearum CBS 139513
Core enzymes: TC (Tri5)

Genes, in cluster order
- Tri8 (ANO39714.1): esterase Tri8
- Tri3 (ANO39711.1): acetyltransferase Tri3
- Tri4 (ANO39713.1): cytochrome P450 monooxygenase Tri4
- Tri6 (ANO39718.1): transcription factor Tri6
- Tri5 (ANO39716.1): terpene synthase Tri5
- Tri10 (ANO39715.1): transcription factor Tri10
- Tri9 (ANO39719.1): hypothetical protein Tri9
- Tri11 (ANO39712.1): cytochrome P450 monooxygenase Tri11
- Tri12 (ANO39710.1): major facilitator superfamily transporter Tri12
- Tri14 (ANO39717.1): hypothetical protein Tri14

References: PMID 27845742, doi:10.3390/toxins8110330